Organism: Bacillus subtilis subsp. subtilis str. 168
Source: Abasy Atlas

Repressed targets (2):
- catD (BSU08230), oxidoreductase: weak evidence
- catE (BSU08240), catechol-2,3-dioxygenase: weak evidence

Regulon: yvaP regulon
Regulator gene: BSU33680, transcriptional regulator of catechol dioxygenase
